Non-small cell lung cancer-specific EGF-induced EGFR-mediated signal transduction pathway model previously developed in Wang et al
Identification of Critical Molecular Components in a Multiscale Cancer Model Based on the Integration of Monte Carlo, Resampling, and ANOVA. Zhihui Wang, et al. Front Physiol. 2011;2:35. PMC3132643, F1

Non-small cell lung cancer-specific EGF-induced EGFR-mediated signal transduction pathway model previously developed in Wang et al. (). Extracellular EGF binds to the EGF receptor on the cell membrane, inducing receptor dimerization and autophosphorylation. The bound receptor forms a docking site for the signaling molecule PLCγ, which then activates the Raf signal through PKC. This process then initiates the ERK signaling cascade. Detailed chemical reactions, including rate constants and initial concentrations of components, are described in Wang et al. (). The two highlighted molecules, PLCγ and ERK, are used in an experimentally supported, molecularly driven cellular phenotypic decision algorithm (Wang et al., , ). Reproduced with permission from Wang et al. ().
